# F52C9.3, Protein F52C9.3 (Caenorhabditis elegans)

Lipid-related gene in the LIPID MAPS Proteome Database (LMP007966). Gene ID 175732. UniProt Q10123.

Synonyms: CELE_F52C9.3
Alternate names: Protein F52C9.3
Similarity: Contains 1 DAGKc domain. {ECO:0000255 PROSITE- ProRule:PRU00783}.
KEGG pathways: Glycerolipid metabolism; Metabolic pathways
GO function: diacylglycerol kinase activity (IEA); NAD+ kinase activity (IEA)
GO process: protein kinase C-activating G-protein coupled receptor signaling pathway (IEA)
Domains: ATP-NAD kinase-like domain; Diacylglycerol kinase, catalytic domain